Reaction: N-Succinyl-(S)-phenylglycine <-> N-Succinyl-(R)-phenylglycine (SABIO-RK)
MetaNetX Reaction: MNXR134178

Amycolatopsis sp.: Acting on amino acids and derivatives (EC 5.1.1).
  N-Succinyl-(S)-phenylglycine => N-Succinyl-(R)-phenylglycine; pH 8, 25 °C; kcat/Km(N-Succinyl-(S)-phenylglycine) 1.9e+05 M^-1 s^-1, Km(N-Succinyl-(S)-phenylglycine) 0.00095 M, kcat 190 s^-1, concentration(N-Succinyl-(S)-phenylglycine) 0.00025 to 0.1 M
  N-Succinyl-(R)-phenylglycine => N-Succinyl-(S)-phenylglycine; pH 8, 25 °C; concentration(N-Succinyl-(R)-phenylglycine) 0.00025 to 0.1 M, kcat 190 s^-1, Km(N-Succinyl-(R)-phenylglycine) 0.00094 M, kcat/Km(N-Succinyl-(R)-phenylglycine) 2e+05 M^-1 s^-1
Also curated for: Amycolatopsis sp. EC 5.1.1 Acting on amino acids and derivatives (PMID 14705949).